MNXR166117: nitroalkane oxidase

Reaction: nitrite + an aldehyde + H2O2 = O2 + a primary nitroalkane + H2O
Not balanced or not checked.
Compounds:
- nitrite (MNXM107; chebi:16301), NO2, charge -1, SMILES O=N[O-]
- an aldehyde (MNXM277; chebi:17478), CHO*, charge 0, SMILES [*]C=O
- H2O2 (MNXM732620; chebi:16240), H2O2, charge 0, SMILES [H]OO[H]
- O2 (MNXM735438; chebi:15379), O2, charge 0, SMILES O=O
- a primary nitroalkane (MNXM739173; chebi:133972), CH2NO2*, charge 0, SMILES [*]C[N+](=O)[O-]
- H2O (WATER; mnx:WATER), H2O, charge 0, SMILES [H]O[H]
EC numbers: 1.7.3.1 (nitroalkane oxidase)

The same reaction in each source database:
- Rhea 20976: a primary nitroalkane + O2 + H2O = an aldehyde + nitrite + H2O2 + H(+)
